MNXR100356: Hydroxyacylglutathione hydrolase

Reaction: (R)-S-lactoylglutathione + H2O = (R)-lactate + methylglyoxal + glutathione
Not balanced or not checked.
Compounds:
- (R)-S-lactoylglutathione (MNXM1093274; chebi:57474), C13H20N3O8S, charge -1, SMILES C[C@@H](O)C(=O)SC[C@H](NC(=O)CC[C@H]([NH3+])C(=O)[O-])C(=O)NCC(=O)[O-]
- H2O (WATER; mnx:WATER), H2O, charge 0, SMILES [H]O[H]
- (R)-lactate (MNXM1371362; chebi:16004), C3H5O3, charge -1, SMILES C[C@@H](O)C(=O)[O-]
- methylglyoxal (MNXM310; chebi:17158), C3H4O2, charge 0, SMILES CC(=O)C=O
- glutathione (MNXM490899; chebi:57925), C10H16N3O6S, charge -1, SMILES [NH3+][C@@H](CCC(=O)N[C@@H](CS)C(=O)NCC(=O)[O-])C(=O)[O-]

The same reaction in each source database:
- BiGG GLYOX_2 (Hydroxyacylglutathione hydrolase): Reduced glutathione + H+ + D-Lactate + Methylglyoxal = H2O H2O + (R)-S-Lactoylglutathione
